MNXR194730: lysine--tRNA ligase

Reaction: Acc-tRNA(Lys) + LysRS = Enzyme-ligand complex
Not balanced or not checked.
Compounds:
- Acc-tRNA(Lys) (MNXM1137165; sabiorkM:31378)
- LysRS (MNXM1137166; sabiorkM:31379)
- Enzyme-ligand complex (MNXM162296; sabiorkM:29030)
EC numbers: 6.1.1.6 (lysine--tRNA ligase)

The same reaction in each source database:
- SABIO-RK 15260: Acc-tRNA(Lys) + LysRS = Enzyme-ligand complex
